Paliperidone Palmitate
organism not stated, Comparative Toxicogenomics Database, MeSH D000068882

Paliperidone Palmitate binds to protein:
- DRD1, DRD3, DRD4 (PMID 7520908)

Interactions in context:
- Paliperidone Palmitate binds to and results in decreased activity of DRD2 protein (PMID 19066856)
- Paliperidone Palmitate binds to and results in decreased activity of HTR2A protein (PMID 19066856)
